equisetin biosynthesis

Organisms with evidence: Fusarium heterosporum
Source: MetaCyc
The source copy stores no step order; order and directions below are inferred from shared metabolites.

Identifier: PWY-7669
Pathway class: Antibiotic Biosynthesis; Polyketide Biosynthesis
Expected taxonomic range: Fungi

Steps:
1. L-serine + 8 malonyl-CoA + 2 S-adenosyl-L-methionine + ATP + 8 NADPH + 13 H+ => Dieckmann product + 8 coenzyme A + 8 CO2 + 2 S-adenosyl-L-homocysteine + AMP + diphosphate + 6 H2O + 8 NADP+ (EC 2.3.1.-; RXN-16692)
   enzyme: equisetin enoylreductase [Fusarium heterosporum], encoded by eqxC (S4W4F3), eqxS (S4W172)
2. Dieckmann product => trichosetin (EC 5.5.1.-; RXN-16693)
   enzyme: equisitin synthetase [Fusarium heterosporum], encoded by eqxS (S4W172)
3. S-adenosyl-L-methionine + trichosetin => equisetin + S-adenosyl-L-homocysteine + H+ (EC 2.1.1.-; RXN-16694)
   enzyme: trichosetin N-methyltransferase [Fusarium heterosporum], encoded by eqxD (S4W780)

Genes (3): eqxC, eqxS, eqxD
